Kinetic measurements of one enzymatic reaction
Mus musculus: meprin A (EC 3.4.24.18).
  forward direction; rate law Michaelis-Menten; pH 8.7; kcat/Km(Arg-Pro-Pro-Gly-Npa-Arg-Pro-Phe-Arg) 1.13e+05 M^-1 s^-1, kcat 19.6 s^-1, Km(Arg-Pro-Pro-Gly-Npa-Arg-Pro-Phe-Arg) 0.000174 M, concentration(unknown compound) 1.6e-08 M
Also curated for: Mus musculus EC 3.4.24.18 meprin A (PMID 1883833).

Reaction: H2O + Arg-Pro-Pro-Gly-Npa-Arg-Pro-Phe-Arg <-> Arg-Pro-Pro-Gly-Npa + Arg-Pro-Phe-Arg (SABIO-RK)
MetaNetX Reaction: MNXR172352